Protein import and sorting
Homo sapiens, MitoCarta3.0 (Rath et al. 2021, PMID:33174596)

Parent terms: is a Protein import, sorting and homeostasis
Child terms with annotated genes: Preprotein cleavage (8); Import motor (6); MIA40 (3); SAM (3); TIM23 presequence pathway (6); TOM (9); TIM22 carrier pathway (3); OXA (1)

Members (9):
- DNAJC11 (DnaJ heat shock protein family (Hsp40) member C11): (outer membrane)
- TOMM20L (translocase of outer mitochondrial membrane 20 like): (outer membrane)
- TIMM9 (translocase of inner mitochondrial membrane 9): (inner membrane)
- TIMM8A (translocase of inner mitochondrial membrane 8A): (inner membrane)
- NRDC (nardilysin convertase): (matrix)
- TIMM10B (translocase of inner mitochondrial membrane 10B): (inner membrane)
- TIMM13 (translocase of inner mitochondrial membrane 13): (inner membrane)
- TIMM10 (translocase of inner mitochondrial membrane 10): (inner membrane)
- TIMM8B (translocase of inner mitochondrial membrane 8 homolog B): (inner membrane)

Further genes annotated to more specific terms (39):
OXA1L, IMMP1L, MTX1, PMPCB, PMPCA, TIMM50, UQCRC1, TOMM70, TOMM40, TOMM6, GRPEL1, TIMM23, MIPEP, ROMO1, TIMM21, TOMM40L, PAM16, UQCRC2, IMMP2L, XPNPEP3, TIMM44, TOMM7, TIMM17B, TOMM20, GRPEL2,
TIMM17A, DNAJC15, AGK, SAMM50, TOMM5, DNAJC19, AIFM1, TIMM29, GFER, MTX2, CHCHD4, TOMM22, TOMM34, TIMM22
